HELZ: innate immunity interactions
Curated in InnateDB. Organism: Homo sapiens.

- BMI1 interacts with HELZ (physical association). coimmunoprecipitation, epithelial cell, prostate gland, PMID 24457600; affinity chromatography technology, PMID 24457600